Complex: ClpP complex, heptameric
Species: Homo sapiens
Database: CORUM
Description: ClpP occurs as a stable heptamer in solution. Heptameric hClpP has no proteolytic activity and very low peptidase activity.
Functions: protein binding; mitochondrion
Purification: molecular sieving
Reference: PMID 16115876

Subunits (1):
- CLPP (caseinolytic mitochondrial matrix peptidase proteolytic subunit): ATP-dependent Clp protease proteolytic subunit, mitochondrial; 7 copies
